MIR378I (Homo sapiens): relations recorded in Comparative Toxicogenomics Database

MIR378I is affected by paracetamol [PMID 25092309, 28545106]; sodium arsenite [PMID 29207610, 34032870].